Ortholog: binary larvicide
KEGG ortholog K29257
Symbol: binA_B
